Organism: Homo sapiens
Source: UniProt family, family

Members (3):
- DPEP1, DPEP2, DPEP3

Category: Metallo-dependent hydrolases superfamily, Peptidase M19